# ISL2
Organism: Homo sapiens
Identifier: Q96A47
Protein name: Insulin gene enhancer protein ISL-2

Regulation collected from pathway and interaction resources:
- LHX3 (LIM/homeobox protein Lhx3) activates ISL2 [HINT, HPRD, SIGNOR, SPIKE; PMID 33961781, 9452425]
- ATR (Serine/threonine-protein kinase ATR) acts on ISL2 [SPIKE; PMID 17478428]
- E2F4 (Transcription factor E2F4) regulates transcription of ISL2 [HOCOMOCO, HTRIdb, PAZAR, DoRothEA confidence C; PMID 17531812]
- Binding partners, no direction known: LDB1 [HINT, HuRI; PMID 33961781]; LHX4 [HINT, IntAct; PMID 27820671, 33961781]

Intercellular roles and location: intracellular